# ATP8A1
Organism: Homo sapiens
Identifier: Q9Y2Q0
Protein name: Phospholipid-transporting ATPase IA

Regulation collected from pathway and interaction resources:
1. MYC (Myc proto-oncogene protein) inhibits ATP8A1 [SPIKE; PMID 17093053]
2. Signalling regulators without a cited paper, each inhibits ATP8A1: CASP3 [KEGG]
3. FOXP3 (Forkhead box protein P3) regulates transcription of ATP8A1 [HTRIdb; PMID 20554955]
4. Binding partners, no direction known: TMEM30A [BioGRID, HINT, IntAct; PMID 23269685, 20947505, 20961850, 21914794, 31416931]

Intercellular roles and location: intracellular, plasma membrane, receptor, transmembrane